Pathway figure: CGAS-STING pathway regulates TAM polarization and anti-tumor immune effect
Paper: Demystifying the cGAS-STING pathway: precision regulation in the tumor immune microenvironment. Qingyang Wang, et al. Mol Cancer. 2025;24(NA). PMC12160120, F4
Possible Homo sapiens genes, matched automatically to the figure's text: NDUFA13, TAM, CGAS, IRF3, STAT1, CXCL2, TFEB

Caption: The cGAS-STING pathway regulates TAM polarization and anti-tumor immune effect. Within the TIME, M1 TAMs, induced by IFN-γ or LPS, exhibit pro-inflammatory and tumoricidal properties. cGAS-STING activation drives M1 polarization via the STING-IRF3-STAT1 axis, promoting T cell infiltration and enhancing anti-tumor immunity, albeit with a potential trade-off of inducing PD-L1 expression to foster immune suppression. For instance, in hepatocellular carcinoma, cGAS-STING activation enhances anti-PD-1 therapy efficacy, while in models of radiation-induced lung injury, STING-mediated upregulation of CCL2 recruits M1 TAMs. In contrast, M2 TAMs induced by IL-4/IL-13, secrete IL-10 and TGF-β, express high levels of CD206, and promote immune evasion. Moreover, STING agonists or nanoparticle-based drug delivery systems can reverse M2 polarization, reprogramming these cells into an M1-like phenotype to amplify anti-tumor effects. In glioblastoma and colorectal cancer liver metastasis models, STING activation suppresses M2 functionality and reduces metastatic potential through IFN-I secretion or the IRG1-TFEB axis, respectively
